Type: protein
Organism: Homo sapiens

Curated causal relations that act on it:
PEX14 (Peroxisomal membrane protein PEX14) up-regulates the activity of [this protein] by binding.
  Evidence (PMID 15798189; in vitro): The peroxisomal docking complex is a key component of the import machinery for matrix proteins. The core protein of this complex, Pex14, is thought to represent the initial docking site for the import receptors Pex5 and [this protein].

Regulated entity: PEX7
Identifier: O00628
Protein name: Peroxisomal targeting signal 2 receptor